Pathway: retinol metabolism
Organism: Macaca fascicularis (Crab-eating macaque) (Cynomolgus monkey)

Class: Cofactor metabolism

Member: Aldehyde dehydrogenase 1A1, gene ALDH1A1, UniProt Q8HYE4, EC 1.2.1.19, 1.2.1.28, 1.2.1.3, 1.2.1.36
  an aldehyde + NAD(+) + H2O => a carboxylate + NADH + 2 H(+) [RHEA:16185] PMID:12576512
  all-trans-retinal + NAD(+) + H2O => all-trans-retinoate + NADH + 2 H(+) [RHEA:42080] PMID:12576512
  9-cis-retinal + NAD(+) + H2O => 9-cis-retinoate + NADH + 2 H(+) [RHEA:42084] PMID:12576512
  11-cis-retinal + NAD(+) + H2O = 11-cis-retinoate + NADH + 2 H(+) [RHEA:47132]
  13-cis-retinal + NAD(+) + H2O => 13-cis-retinoate + NADH + 2 H(+) [RHEA:67332] PMID:12576512
  3-deoxyglucosone + NAD(+) + H2O => 2-dehydro-3-deoxy-D-gluconate + NADH + 2 H(+) [RHEA:67244]
  (E)-4-hydroxynon-2-enal + NAD(+) + H2O => (E)-4-hydroxynon-2-enoate + NADH + 2 H(+) [RHEA:67248]
  malonaldehyde + NAD(+) + H2O => 3-oxopropanoate + NADH + 2 H(+) [RHEA:67252]
  hexanal + NAD(+) + H2O => hexanoate + NADH + 2 H(+) [RHEA:67276]
  propanal + NAD(+) + H2O => propanoate + NADH + 2 H(+) [RHEA:67256]
  acetaldehyde + NAD(+) + H2O => acetate + NADH + 2 H(+) [RHEA:25294]
  benzaldehyde + NAD(+) + H2O => benzoate + NADH + 2 H(+) [RHEA:11840]
  4-aminobutanal + NAD(+) + H2O => 4-aminobutanoate + NADH + 2 H(+) [RHEA:19105]
  D-glyceraldehyde + NAD(+) + H2O => (R)-glycerate + NADH + 2 H(+) [RHEA:30783]
  acrolein + NAD(+) + H2O => acrylate + NADH + 2 H(+) [RHEA:69084]
  butanal + NAD(+) + H2O => butanoate + NADH + 2 H(+) [RHEA:69088]
  pentanal + NAD(+) + H2O => pentanoate + NADH + 2 H(+) [RHEA:69092]
  heptanal + NAD(+) + H2O => heptanoate + NADH + 2 H(+) [RHEA:44108]
  octanal + NAD(+) + H2O => octanoate + NADH + 2 H(+) [RHEA:44100]
  nonanal + NAD(+) + H2O => nonanoate + NADH + 2 H(+) [RHEA:69759]
  decanal + NAD(+) + H2O => decanoate + NADH + 2 H(+) [RHEA:44104]
  undecanal + NAD(+) + H2O => undecanoate + NADH + 2 H(+) [RHEA:88099]
  dodecanoate + NADH + 2 H(+) => dodecanal + NAD(+) + H2O [RHEA:44168]
  tridecanal + NAD(+) + H2O => tridecanoate + NADH + 2 H(+) [RHEA:88103]
  (Z)-hept-4-enal + NAD(+) + H2O => (Z)-hept-4-enoate + NADH + 2 H(+) [RHEA:88111]
  (E)-non-2-enal + NAD(+) + H2O => (E)-non-2-enoate + NADH + 2 H(+) [RHEA:69767]
  (E)-cinnamaldehyde + NAD(+) + H2O => (E)-cinnamate + NADH + 2 H(+) [RHEA:88115]
  3-phenylpropanal + NAD(+) + H2O => 3-phenylpropanoate + NADH + 2 H(+) [RHEA:88119]
  Location: Cytoplasm, cytosol. Cell projection, axon
  Function: Cytosolic dehydrogenase that catalyzes the NAD(+)-dependent irreversible oxidation of a wide range of aldehydes to their corresponding carboxylic acid (PubMed:12576512). Functions downstream of retinol dehydrogenases and catalyzes the oxidation of retinaldehyde into retinoic acid, the second step in the oxidation of retinol/vitamin A into retinoic acid (PubMed:12576512). This pathway is crucial to control the levels of retinol and retinoic acid, two important molecules which excess can be teratogenic and cytotoxic (Probable). Also oxidizes aldehydes resulting from lipid peroxidation like (E)-4-hydroxynon-2-enal/HNE, malonaldehyde and hexanal that form protein adducts and are highly cytotoxic. By participating for instance to the clearance of (E)-4-hydroxynon-2-enal/HNE in the lens epithelium prevents the formation of HNE-protein adducts and lens opacification. Also functions downstream of fructosamine-3-kinase in the fructosamine degradation pathway by catalyzing the oxidation of 3-deoxyglucosone, the carbohydrate product of fructosamine 3-phosphate decomposition, which is itself a potent glycating agent that may react with lysine and arginine side-chains of proteins (By similarity). Also has an aminobutyraldehyde dehydrogenase activity and is probably part of an alternative pathway for the biosynthesis of GABA/4-aminobutanoate in midbrain, thereby playing a role in GABAergic synaptic transmission (By similarity). Displays enzymatic activity toward a variety of aldehyde odorant substrates in vitro and may contribute to odorant metabolism (By similarity).
  Evidence for the pathway: experimental (PMID:12576512)
Member: Cytochrome P450 1A1, gene CYP1A1, UniProt P33616, EC 1.14.14.1, 4.2.1.152
  an alcohol + oxidized [NADPH--hemoprotein reductase] + H2O + H(+) => an organic molecule + reduced [NADPH--hemoprotein reductase] + O2 [RHEA:17149]
  estrone + reduced [NADPH--hemoprotein reductase] + O2 => 2-hydroxyestrone + oxidized [NADPH--hemoprotein reductase] + H2O + H(+) [RHEA:47208]
  estrone + reduced [NADPH--hemoprotein reductase] + O2 => 4-hydroxyestrone + oxidized [NADPH--hemoprotein reductase] + H2O + H(+) [RHEA:47292]
  estrone + reduced [NADPH--hemoprotein reductase] + O2 => 6alpha-hydroxyestrone + oxidized [NADPH--hemoprotein reductase] + H2O + H(+) [RHEA:47308]
  estrone + reduced [NADPH--hemoprotein reductase] + O2 => 15alpha-hydroxyestrone + oxidized [NADPH--hemoprotein reductase] + H2O + H(+) [RHEA:47312]
  estrone + reduced [NADPH--hemoprotein reductase] + O2 => 16alpha-hydroxyestrone + oxidized [NADPH--hemoprotein reductase] + H2O + H(+) [RHEA:47204]
  17beta-estradiol + reduced [NADPH--hemoprotein reductase] + O2 => 2-hydroxy-17beta-estradiol + oxidized [NADPH--hemoprotein reductase] + H2O + H(+) [RHEA:47212]
  17beta-estradiol + reduced [NADPH--hemoprotein reductase] + O2 => 4-hydroxy-17beta-estradiol + oxidized [NADPH--hemoprotein reductase] + H2O + H(+) [RHEA:47280]
  17beta-estradiol + reduced [NADPH--hemoprotein reductase] + O2 => 6alpha-hydroxy-17beta-estradiol + oxidized [NADPH--hemoprotein reductase] + H2O + H(+) [RHEA:47284]
  17beta-estradiol + reduced [NADPH--hemoprotein reductase] + O2 => 7alpha-hydroxy-17beta-estradiol + oxidized [NADPH--hemoprotein reductase] + H2O + H(+) [RHEA:47288]
  17beta-estradiol + reduced [NADPH--hemoprotein reductase] + O2 => 15alpha-hydroxy-17beta-estradiol + oxidized [NADPH--hemoprotein reductase] + H2O + H(+) [RHEA:47276]
  (5Z,8Z,11Z)-eicosatrienoate + reduced [NADPH--hemoprotein reductase] + O2 => 19-hydroxy-(5Z,8Z,11Z)-eicosatrienoate + oxidized [NADPH--hemoprotein reductase] + H2O + H(+) [RHEA:50076]
  (5Z,8Z,11Z,14Z)-eicosatetraenoate + reduced [NADPH--hemoprotein reductase] + O2 => 16-hydroxy-(5Z,8Z,11Z,14Z)-eicosatetraenoate + oxidized [NADPH--hemoprotein reductase] + H2O + H(+) [RHEA:49972]
  (5Z,8Z,11Z,14Z)-eicosatetraenoate + reduced [NADPH--hemoprotein reductase] + O2 => 17-hydroxy-(5Z,8Z,11Z,14Z)-eicosatetraenoate + oxidized [NADPH--hemoprotein reductase] + H2O + H(+) [RHEA:49968]
  (5Z,8Z,11Z,14Z)-eicosatetraenoate + reduced [NADPH--hemoprotein reductase] + O2 => 18-hydroxy-(5Z,8Z,11Z,14Z)-eicosatetraenoate + oxidized [NADPH--hemoprotein reductase] + H2O + H(+) [RHEA:39811]
  (5Z,8Z,11Z,14Z)-eicosatetraenoate + reduced [NADPH--hemoprotein reductase] + O2 => 19-hydroxy-(5Z,8Z,11Z,14Z)-eicosatetraenoate + oxidized [NADPH--hemoprotein reductase] + H2O + H(+) [RHEA:39759]
  (5Z,8Z,11Z,14Z,17Z)-eicosapentaenoate + reduced [NADPH--hemoprotein reductase] + O2 => 19-hydroxy-(5Z,8Z,11Z,14Z,17Z)-eicosapentaenoate + oxidized [NADPH--hemoprotein reductase] + H2O + H(+) [RHEA:39787]
  (5Z,8Z,11Z,14Z)-eicosatetraenoate + reduced [NADPH--hemoprotein reductase] + O2 => (8R,9S)-epoxy-(5Z,11Z,14Z)-eicosatrienoate + oxidized [NADPH--hemoprotein reductase] + H2O + H(+) [RHEA:49884]
  (5Z,8Z,11Z,14Z)-eicosatetraenoate + reduced [NADPH--hemoprotein reductase] + O2 => (11R,12S)-epoxy-(5Z,8Z,14Z)-eicosatrienoate + oxidized [NADPH--hemoprotein reductase] + H2O + H(+) [RHEA:49880]
  (5Z,8Z,11Z,14Z)-eicosatetraenoate + reduced [NADPH--hemoprotein reductase] + O2 => (14S,15R)-epoxy-(5Z,8Z,11Z)-eicosatrienoate + oxidized [NADPH--hemoprotein reductase] + H2O + H(+) [RHEA:49856]
  (5Z,8Z,11Z,14Z)-eicosatetraenoate + reduced [NADPH--hemoprotein reductase] + O2 => (14R,15S)-epoxy-(5Z,8Z,11Z)-eicosatrienoate + oxidized [NADPH--hemoprotein reductase] + H2O + H(+) [RHEA:49860]
  (5Z,8Z,11Z,14Z,17Z)-eicosapentaenoate + reduced [NADPH--hemoprotein reductase] + O2 => (17R,18S)-epoxy-(5Z,8Z,11Z,14Z)-eicosatetraenoate + oxidized [NADPH--hemoprotein reductase] + H2O + H(+) [RHEA:39779]
  (4Z,7Z,10Z,13Z,16Z,19Z)-docosahexaenoate + reduced [NADPH--hemoprotein reductase] + O2 => (19S,20R)-epoxy-(4Z,7Z,10Z,13Z,16Z)-docosapentaenoate + oxidized [NADPH--hemoprotein reductase] + H2O + H(+) [RHEA:52124]
  (4Z,7Z,10Z,13Z,16Z,19Z)-docosahexaenoate + reduced [NADPH--hemoprotein reductase] + O2 => (19R,20S)-epoxy-(4Z,7Z,10Z,13Z,16Z)-docosapentaenoate + oxidized [NADPH--hemoprotein reductase] + H2O + H(+) [RHEA:52120]
  all-trans-retinol + reduced [NADPH--hemoprotein reductase] + O2 => all-trans-retinal + oxidized [NADPH--hemoprotein reductase] + 2 H2O + H(+) [RHEA:42092]
  all-trans-retinal + reduced [NADPH--hemoprotein reductase] + O2 => all-trans-retinoate + oxidized [NADPH--hemoprotein reductase] + H2O + 2 H(+) [RHEA:42088]
  (13S)-hydroperoxy-(9Z,11E)-octadecadienoate => 13-oxo-(9Z,11E)-octadecadienoate + H2O [RHEA:48716]
  (12S)-hydroperoxy-(5Z,8Z,10E,14Z)-eicosatetraenoate => 12-oxo-(5Z,8Z,10E,14Z)-eicosatetraenoate + H2O [RHEA:37947]
  (15S)-hydroperoxy-(5Z,8Z,11Z,13E)-eicosatetraenoate => 15-oxo-(5Z,8Z,11Z,13E)-eicosatetraenoate + H2O [RHEA:48636]
  (5S)-hydroperoxy-(6E,8Z,11Z,14Z)-eicosatetraenoate => 5-oxo-(6E,8Z,11Z,14Z)-eicosatetraenoate + H2O [RHEA:48632]
  Cofactors: heme
  Location: Endoplasmic reticulum membrane; Peripheral membrane protein. Mitochondrion inner membrane; Peripheral membrane protein. Microsome membrane; Peripheral membrane protein. Cytoplasm
  Function: A cytochrome P450 monooxygenase involved in the metabolism of various endogenous substrates, including fatty acids, steroid hormones and vitamins. Mechanistically, uses molecular oxygen inserting one oxygen atom into a substrate, and reducing the second into a water molecule, with two electrons provided by NADPH via cytochrome P450 reductase (CPR; NADPH-ferrihemoprotein reductase). Catalyzes the hydroxylation of carbon-hydrogen bonds. Exhibits high catalytic activity for the formation of hydroxyestrogens from estrone (E1) and 17beta-estradiol (E2), namely 2-hydroxy E1 and E2, as well as D-ring hydroxylated E1 and E2 at the C15alpha and C16alpha positions. Displays different regioselectivities for polyunsaturated fatty acids (PUFA) hydroxylation. Catalyzes the epoxidation of double bonds of certain PUFA. Converts arachidonic acid toward epoxyeicosatrienoic acid (EET) regioisomers, 8,9-, 11,12-, and 14,15-EET, that function as lipid mediators in the vascular system. Displays an absolute stereoselectivity in the epoxidation of eicosapentaenoic acid (EPA) producing the 17(R),18(S) enantiomer. May play an important role in all-trans retinoic acid biosynthesis in extrahepatic tissues. Catalyzes two successive oxidative transformation of all-trans retinol to all-trans retinal and then to the active form all-trans retinoic acid. May also participate in eicosanoids metabolism by converting hydroperoxide species into oxo metabolites (lipoxygenase-like reaction, NADPH-independent).
  Evidence for the pathway: by similarity
Member: Cytochrome P450 1A2, gene CYP1A2, UniProt O77809, EC 1.14.14.1, 4.2.1.152
  an organic molecule + reduced [NADPH--hemoprotein reductase] + O2 => an alcohol + oxidized [NADPH--hemoprotein reductase] + H2O + H(+) [RHEA:17149]
  17beta-estradiol + reduced [NADPH--hemoprotein reductase] + O2 => 2-hydroxy-17beta-estradiol + oxidized [NADPH--hemoprotein reductase] + H2O + H(+) [RHEA:47212]
  17beta-estradiol + reduced [NADPH--hemoprotein reductase] + O2 => 4-hydroxy-17beta-estradiol + oxidized [NADPH--hemoprotein reductase] + H2O + H(+) [RHEA:47280]
  estrone + reduced [NADPH--hemoprotein reductase] + O2 => 2-hydroxyestrone + oxidized [NADPH--hemoprotein reductase] + H2O + H(+) [RHEA:47208]
  estrone + reduced [NADPH--hemoprotein reductase] + O2 => 4-hydroxyestrone + oxidized [NADPH--hemoprotein reductase] + H2O + H(+) [RHEA:47292]
  cholesterol + reduced [NADPH--hemoprotein reductase] + O2 => 25-hydroxycholesterol + oxidized [NADPH--hemoprotein reductase] + H2O + H(+) [RHEA:50256]
  all-trans-retinol + reduced [NADPH--hemoprotein reductase] + O2 => all-trans-retinal + oxidized [NADPH--hemoprotein reductase] + 2 H2O + H(+) [RHEA:42092]
  all-trans-retinal + reduced [NADPH--hemoprotein reductase] + O2 => all-trans-retinoate + oxidized [NADPH--hemoprotein reductase] + H2O + 2 H(+) [RHEA:42088]
  (5Z,8Z,11Z,14Z)-eicosatetraenoate + reduced [NADPH--hemoprotein reductase] + O2 => (14R,15S)-epoxy-(5Z,8Z,11Z)-eicosatrienoate + oxidized [NADPH--hemoprotein reductase] + H2O + H(+) [RHEA:49860]
  (5Z,8Z,11Z,14Z)-eicosatetraenoate + reduced [NADPH--hemoprotein reductase] + O2 => (14S,15R)-epoxy-(5Z,8Z,11Z)-eicosatrienoate + oxidized [NADPH--hemoprotein reductase] + H2O + H(+) [RHEA:49856]
  (5Z,8Z,11Z,14Z,17Z)-eicosapentaenoate + reduced [NADPH--hemoprotein reductase] + O2 => (17R,18S)-epoxy-(5Z,8Z,11Z,14Z)-eicosatetraenoate + oxidized [NADPH--hemoprotein reductase] + H2O + H(+) [RHEA:39779]
  (4Z,7Z,10Z,13Z,16Z,19Z)-docosahexaenoate + reduced [NADPH--hemoprotein reductase] + O2 => (19R,20S)-epoxy-(4Z,7Z,10Z,13Z,16Z)-docosapentaenoate + oxidized [NADPH--hemoprotein reductase] + H2O + H(+) [RHEA:52120]
  (5S)-hydroperoxy-(6E,8Z,11Z,14Z)-eicosatetraenoate => 5-oxo-(6E,8Z,11Z,14Z)-eicosatetraenoate + H2O [RHEA:48632]
  (12S)-hydroperoxy-(5Z,8Z,10E,14Z)-eicosatetraenoate => 12-oxo-(5Z,8Z,10E,14Z)-eicosatetraenoate + H2O [RHEA:37947]
  (15S)-hydroperoxy-(5Z,8Z,11Z,13E)-eicosatetraenoate => 15-oxo-(5Z,8Z,11Z,13E)-eicosatetraenoate + H2O [RHEA:48636]
  (13S)-hydroperoxy-(9Z,11E)-octadecadienoate => 13-oxo-(9Z,11E)-octadecadienoate + H2O [RHEA:48716]
  (5Z,8Z,11Z,14Z)-eicosatetraenoate + reduced [NADPH--hemoprotein reductase] + O2 => 13-hydroxy-(5Z,8Z,11Z,14Z)-eicosatetraenoate + oxidized [NADPH--hemoprotein reductase] + H2O + H(+) [RHEA:52292]
  (5Z,8Z,11Z,14Z)-eicosatetraenoate + reduced [NADPH--hemoprotein reductase] + O2 => 19-hydroxy-(5Z,8Z,11Z,14Z)-eicosatetraenoate + oxidized [NADPH--hemoprotein reductase] + H2O + H(+) [RHEA:39759]
  (9Z,12Z)-octadecadienoate + reduced [NADPH--hemoprotein reductase] + O2 => 11-hydroxy-(9Z,12Z)-octadecadienoate + oxidized [NADPH--hemoprotein reductase] + H2O + H(+) [RHEA:52284]
  Cofactors: heme
  Location: Endoplasmic reticulum membrane; Peripheral membrane protein. Microsome membrane; Peripheral membrane protein
  Evidence for the pathway: by similarity
